morroniside
Homo sapiens, Comparative Toxicogenomics Database, MeSH C488401

Interactions in context:
- morroniside inhibits the reaction [Palmitic Acid results in increased expression of FAS protein] (PMID 37769864)
- GLP1R affects the susceptibility to morroniside (PMID 28098360)
- morroniside inhibits the reaction [Okadaic Acid results in increased phosphorylation of MAPT protein] (PMID 26836014)
- morroniside inhibits the reaction [Okadaic Acid results in increased expression of PPME1 protein] (PMID 26836014)
- morroniside inhibits the reaction [Okadaic Acid results in decreased methylation of and results in increased phosphorylation of and results in decreased activity of [PPP2CA protein binds to PPP2CB protein]] (PMID 26836014)
- morroniside results in increased activity of [PPP2CA protein binds to PPP2CB protein] (PMID 26836014)
- morroniside inhibits the reaction [Palmitic Acid results in increased phosphorylation of RELA protein] (PMID 37769864)
- morroniside inhibits the reaction [Palmitic Acid results in increased expression of SCD protein] (PMID 37769864)
- morroniside inhibits the reaction [Okadaic Acid results in increased phosphorylation of and results in increased activity of SRC protein] (PMID 26836014)
- morroniside inhibits the reaction [Palmitic Acid results in increased expression of SREBF1 protein] (PMID 37769864)
- morroniside inhibits the reaction [Palmitic Acid results in increased expression of TNF protein] (PMID 37769864)

Effects on cell and tissue processes:
- morroniside inhibits the reaction [Hydrogen Peroxide results in increased cell death in response to hydrogen peroxide], in HEK293 Cells (PMID 28098360)
- morroniside inhibits the reaction [Okadaic Acid results in increased negative regulation of axonogenesis], in Neurons, Cell Line, Tumor (PMID 26836014)
